EC 3.2.1.20: alpha-glucosidase (BRENDA) (part 10 of 27)
Reaction: Hydrolysis of terminal, non-reducing (1->4)-linked alpha-D-glucose residues with release of D-glucose

Inhibitors (-) (continued):
- 4-chloromercuribenzoate (95% inhibition of isozyme MG4, no inhibition of isozyme MG6); Camelus dromedarius [Mohamed 2007]
- 4-chloromercuribenzoate (complete inhibition at 2 mM); Geobacillus thermodenitrificans [Ezeji 2006]
- 4-hydroxybenzoic acid (isolated from seeds of Syagrus romanzoffiana); Geobacillus stearothermophilus [Lam 2008]
- 4-hydroxyisolonchocarpin (noncompetitive inhibition); Homo sapiens [Ryu 2010]
- 4-hydroxymercuribenzoate (86% inhibition of isozyme MG4, 22% inhibition of isozyme MG6); Camelus dromedarius [Mohamed 2007]
- 4-nitrophenyl alpha-D-glucopyranoside (substrate inhibition at concentrations above 2.1 mM); Bacillus thuringiensis serovar kurstaki [Rowe 2004]
- 4-O-alpha-glucosyl-moranoline (weak inhibition); Hordeum vulgare [Stanley 2011]
- 5,7-dihydroxy-2-phenyl-4H-chromen-4-one (from hexane extracts of the Indian herb Oroxylum indicum); Saccharomyces cerevisiae [Hari Babu 2008]
- 5,7-dihydroxy-6-methoxy-2-phenyl-8-(piperidin-1-ylmethyl)-4H-chromen-4-one; Rattus norvegicus, Saccharomyces cerevisiae [Hari Babu 2008]
- 5,7-dihydroxy-6-methoxy-8-(morpholin-4-ylmethyl)-2-phenyl-4H-chromen-4-one; Rattus norvegicus, Saccharomyces cerevisiae [Hari Babu 2008]
- 5,7-dihydroxy-6-methoxy-8-[(4-methylpiperazin-1-yl)methyl]-2-phenyl-4H-chromen-4-one; Rattus norvegicus, Saccharomyces cerevisiae [Hari Babu 2008]
- 5-deoxy-1,2-O-isopropylidene-5-(4-hydroxymethyl-1H-1,2,3-triazole-1-yl)-alpha-D-xylofuranose (68.8% inhibition at 0.5 mM); Saccharomyces cerevisiae [Ferreira 2010]
- 5-deoxy-1,2-O-isopropylidene-5-(4-phenyl-1H-1,2,3-triazole-1-yl)-alpha-D-xylofuranose (87.9% inhibition at 0.5 mM); Saccharomyces cerevisiae [Ferreira 2010]
- 5-deoxy-1,2-O-isopropylidene-5-[4-(1-cyclohexene)-1H-1,2,3-triazole-1-yl]-alpha-D-xylofuranose (33.3% inhibition at 0.5 mM); Saccharomyces cerevisiae [Ferreira 2010]
- 5-fluoro-alpha-D-glucopyranosyl fluoride (strong inhibition by the reversible inhibitor, which inhibits immediately upon addition and maintains the same level of inhibition over time); Ferroplasma acidiphilum [Ferrer 2005]
- 6,7-dihydroxycoumarin; Saccharomyces cerevisiae [Atta-ur-Rahman 2008]
- 6-Bromo-3,4,5-trihydroxycyclohex-1-ene bromoconduritol, binds covalently; Saccharomyces cerevisiae [Legler 1977]
- 6-deoxy-D-glucose (competitive to 4-methylumbelliferyl alpha-D-glucoside); Entamoeba histolytica [Bravo-Torres 2003]
- 6-deoxy-D-glucose (strong inhibition); Entamoeba histolytica [Bravo-Torres 2004]
- 6-hydroxy-2,3-dihydro-1H,7H-benzo[b]pyrano[3,2-h]xanthen-7-one; Saccharomyces cerevisiae [Liu 2008]
- 6-hydroxy-2,3-dihydro-1H-pyrano[2,3-c]xanthen-7-one; Saccharomyces cerevisiae [Liu 2008]
- 8-(1,1-dimethylallyl)-5'-(3-methylbut-2-enyl)-3',4',5,7-tetrahydroxyflanvonol; Homo sapiens [Ryu 2010]
- acarbose; Hordeum vulgare, Thermoanaerobacter thermohydrosulfuricus, Saccharomyces cerevisiae, Rattus norvegicus, Homo sapiens, Geobacillus stearothermophilus, Acarus siro, Aleuroglyphus ovatus, Caloglyphus redickorzevi, Carpoglyphus lactis, Chortoglyphus arcuatus, Dermatophagoides farinae, Lepidoglyphus destructor, Tyroborus lini, Tyrophagus putrescentiae, Apis mellifera, Aspergillus niger, Beta vulgaris, Oryza sativa, Saccharolobus solfataricus, Zea mays [Frandsen 2000, Saha 1991, Xu 2007, Hari Babu 2008, Zhang 2006, Ma 2008, Lee 2008, Kim 2008, Erban 2009, Hakamata 2009, Li 2009, Jones 2011, Stanley 2011, Yang 2016, Jhong 2015, Sun 2018]
- acarbose (88.1% inhibition at 50 microM); Saccharomyces cerevisiae [Park 2008]
- acarbose (almost complete inhibition at 0.114 mM); Bacillus thuringiensis serovar kurstaki [Rowe 2004]
- acarbose (bound to the active site primarily through side-chain interactions with its acarvosine unit, almost no interactions with its glycone rings, binding structure, overview); Homo sapiens [Sim 2008]
- acarbose (competitive, pH 5.5, 80°C); Thermoplasma acidophilum [Seo 2011]
- acarbose (with 0.008 mM acarbose about 60 to 99% decrease in alpha-glucosidase activity at pH 4.0, with 0.008 mM acarbose about 6 to 92% decrease in alpha-glucosidase activity at pH 6.5); Caenorhabditis elegans [Sikora 2010]
- acetosyringone; Rhizobium sp. [Berthelot 1999]
- actinodaphnine (26% inhibition at 0.1 mM); Homo sapiens [Jhong 2015]
- Aesculin (mixed type of noncompetitive inhibition, pH 5.5, 80°C); Thermoplasma acidophilum [Seo 2011]
- Ag+; Allium fistulosum, Rhizobium sp., Malbranchea cinnamomea, Cyberlindnera fabianii, Thermoascus aurantiacus [Suzuki 1984, Berthelot 1999, Gupta 1993, Kato 2011, Carvalho 2010]
- Ag+ (0.1 mM); Bacillus sp. (in: Bacteria) [Nakao 1994]
- Ag+ (complete inhibition at 1 mM); Thermochaetoides thermophila [Giannesi 2006]
- Ag2+ (10 mM); Aspergillus niveus [da Silva 2009]
- Al3+ (35% inhibition at 1 mM); Thermochaetoides thermophila [Giannesi 2006]
- AlCl3; Oryza sativa, Lentinula edodes [Yamasaki 1980, Yamasaki 1978]
- alpha-glucosidase inhibitor (the competitive inhibitor is purified from Spirogyra extract); Mesotaenium caldariorum, Mougeotia sp., Zygnema cylindricum [Cannel 1987]
- alpha-homonojirimycin (strong inhibition); Hordeum vulgare [Stanley 2011]
- alpha-pyran glucosan (inhibition of alpha-glucosidase by the oligosaccharide from barley (Hordeum vulgare) malt, which is composed of four glucoses with (1->3) linkage, purification and MALDI-TOF-mass spectrometric and NMR structure analysis, overview; inhibition of alpha-glucosidase by the oligosaccharide from barley (Hordeum vulgare) malt, which is composed of four glucoses with (1->3) linkage, purification and MALDI-TOF-mass spectrometric and NMR structure analysis, overview); Saccharomyces cerevisiae [Sun 2018]
- antroquinonol (7% inhibition at 0.1 mM); Homo sapiens [Jhong 2015]
- apigenin; Saccharomyces cerevisiae [Tadera 2006]
- arjunolic acid (triterpene acid isolated from Lagerstroemia speciosa leaves, moderate inhibitory activity); Saccharomyces cerevisiae [Hou 2008]
- asiatic acid (triterpene acid isolated from Lagerstroemia speciosa leaves, moderate inhibitory activity); Saccharomyces cerevisiae [Hou 2008]
- australine; Hordeum vulgare [Stanley 2011]
- australine (0.02 mM, 39% inhibition of enzyme activity); Candida albicans [Frade-Perez 2010]
- australine (competitive, inhibitory potential depends on the substrate used); Entamoeba histolytica [Bravo-Torres 2003]
- Ba2+; Parageobacillus thermoglucosidasius, Thermus thermophilus HB27 [Suzuki 1976, Alarico 2008]
- Ba2+ (10 mM, activates); [Bacillus] caldovelox [Giblin 1987]
- Ba2+ (BaCl2); Oryza sativa, Vigna radiata, Lentinula edodes [Yamasaki 1980, Yamasaki 1979, Yamasaki 1978]
- baicalein; Saccharomyces cerevisiae [Tadera 2006]
- baicalein (16% inhibition at 0.5 mM); Rattus norvegicus [Tadera 2006]
- baicalein (i.e. 5,6,7-trihydroxy flavone, from hexane extracts of the Indian herb Oroxylum indicum); Rattus norvegicus, Saccharomyces cerevisiae [Hari Babu 2008]
- benzyl ent-15alpha-hydroxymethyl-16beta-hydroxybeyeran-19-oate; Saccharomyces cerevisiae [Wu 2009a]
- Berberine (16% inhibition at 0.1 mM); Homo sapiens [Jhong 2015]
- beta-mercaptoethanol (10 mM); Aspergillus niveus [da Silva 2009]
- beta-sitosterol; Saccharomyces cerevisiae [Atta-ur-Rahman 2008]
- betulin; Saccharomyces cerevisiae [Atta-ur-Rahman 2008]
- betulinaldehyde; Saccharomyces cerevisiae [Atta-ur-Rahman 2008]
- betulinic acid; Saccharomyces cerevisiae [Atta-ur-Rahman 2008]
- blintol (selenium analogue of salacinol); Homo sapiens [Jones 2011]
- brevipsidone A (isolated from stem bark of Garcinia brevipedicellata, inhibition assay at pH 6.9, 37 °C for 30 min); Saccharomyces cerevisiae [Ngoupayo 2008]
- brevipsidone B (isolated from stem bark of Garcinia brevipedicellata, inhibition assay at pH 6.9, 37 °C for 30 min); Saccharomyces cerevisiae [Ngoupayo 2008]
- brevipsidone C (isolated from stem bark of Garcinia brevipedicellata, inhibition assay at pH 6.9, 37 °C for 30 min); Saccharomyces cerevisiae [Ngoupayo 2008]
- brevipsidone D (isolated from stem bark of Garcinia brevipedicellata, inhibition assay at pH 6.9, 37 °C for 30 min); Saccharomyces cerevisiae [Ngoupayo 2008]
- bromoconduritol (0.02 mM, 22% inhibition of enzyme acitvity); Candida albicans [Frade-Perez 2010]
- Brossoflurenone A; Homo sapiens [Ryu 2010]
- Brossoflurenone B; Homo sapiens [Ryu 2010]
- Broussochalcone A (noncompetitive inhibition); Homo sapiens [Ryu 2010]
- Broussochalcone B (noncompetitive inhibition); Homo sapiens [Ryu 2010]
- butylglycine derivative of monascus pigment (produced by Monascus sp. strain KCCM10093 after feeding of the unusual amino acid, low inhibition level); Sus scrofa [Kim 2007]
- Ca2+; Lactobacillus acidophilus, Oryza sativa, Parageobacillus thermoglucosidasius [Li 1983, Yamasaki 1980, Suzuki 1976]
- Ca2+ (10 mM, slight inhibition); Rhizobium sp. [Berthelot 1999]
- Ca2+ (48% residual activity at 5 mM); Bifidobacterium longum subsp. Longum [Kim 2017]
- Ca2+ (CaCl2); Lentinula edodes [Yamasaki 1978]
- Ca2+ (slight decrease of activity); Thermococcus sp. [Piller 1996]
- caffeic acid; Rattus norvegicus [Adisakwattana 2009]
- carbodiimide; Equus caballus [Giudicelli 1980]
- castanospermine; Apis mellifera, Aspergillus niger, Beta vulgaris, Geobacillus stearothermophilus, Oryza sativa, Rattus norvegicus, Saccharomyces cerevisiae, Zea mays subsp. mays, Candida albicans, Hordeum vulgare [Hakamata 2005, Frade-Perez 2010, Stanley 2011]
- castanospermine (competitive); Oryza sativa [Yamasaki 1985a]
- castanospermine (competitive, inhibitory potential depends on the substrate used); Entamoeba histolytica [Bravo-Torres 2003]
- castanospermine (inhibition of enzyme activity and hemozoin formation); Rhodnius prolixus [Mury 2009]
- castanospermine (strong inhibition of hydrolysis of kojibiose, nigerose); Entamoeba histolytica [Bravo-Torres 2004]
- catechin; Saccharomyces cerevisiae [Tadera 2006]
- catechin (10% inhibition at 0.1 mM); Homo sapiens [Jhong 2015]
- Cd(NO3)2; Oryza sativa [Yamasaki 1980]
- Cd2+ (reversible, non-competitive inhibition, complete inactivation at 1.2 mM Cd2+); Saccharomyces cerevisiae [Luo 2016]
- Cd2+ (strong inhibition at 5 mM); Alkalihalophilus pseudofirmus [Wang 2017b]
- cellobiose; Vitis vinifera [Peruffo 1978]
- chlorogenic acid; Geobacillus stearothermophilus, Saccharomyces cerevisiae [Ma 2008]
- chrysin (from hexane extracts of the Indian herb Oroxylum indicum); Rattus norvegicus [Hari Babu 2008]
- Cl-; Oryctolagus cuniculus [Pereira 1989]
- Co2+; Lactobacillus acidophilus, Parageobacillus thermoglucosidasius, Thermococcus sp., Thermus thermophilus HB27 [Li 1983, Suzuki 1976, Piller 1996, Alarico 2008]
- Co2+ (1 mM, pH 5.0, 95°C, 24% inhibition of hydrolysis of 4-nitrophenyl alpha-D-glucopyranoside); Sulfolobus acidocaldarius [Choi 2013]
- Co2+ (10 mM, slight inhibition); Rhizobium sp. [Berthelot 1999]
- Co2+ (47% residual activity at 5 mM); Bifidobacterium longum subsp. Longum [Kim 2017]
- Co2+ (51% inhibition at 1 mM); Thermochaetoides thermophila [Giannesi 2006]
- Co2+ (CoCl2); Vigna radiata [Yamasaki 1979]
- Co2+ (slight inhibition); Geobacillus stearothermophilus [Chen 2018]
- Co2+ (weak inhibition at 5 mM); Alkalihalophilus pseudofirmus [Wang 2017b]
- conduritol B epoxide; Hordeum vulgare, Apis mellifera, Aspergillus niger, Beta vulgaris, Geobacillus stearothermophilus, Oryza sativa, Rattus norvegicus, Saccharomyces cerevisiae, Zea mays subsp. mays [Im 1995, Hakamata 2005]
- conduritol B epoxide (active-site directed inhibitor); Homo sapiens [Hermans 1991]
- conduritol B epoxide binds covalently; Saccharomyces cerevisiae [Legler 1977]
- corosolic acid (triterpene acid isolated from Lagerstroemia speciosa leaves, shows best bioactivity); Saccharomyces cerevisiae [Hou 2008]
- Cr3+; Thermoascus aurantiacus [Carvalho 2010]
- Cu2+; Escherichia coli, Lactobacillus acidophilus, Penicillium oxalicum, Mucor javanicus, Parageobacillus thermoglucosidasius, Talaromyces purpureogenus, Bacillus cereus, Rhizobium sp., Malbranchea cinnamomea, Thermotoga maritima, Thermus thermophilus HB27, Cyberlindnera fabianii [Olusanya 1986, Li 1983, Yamasaki 1977d, Yamasaki 1973b, Suzuki 1976, Yamasaki 1976b, Yamasaki 1974, Berthelot 1999, Gupta 1993, Raasch 2000, Alarico 2008, Kato 2011]
- Cu2+ (0.1 mM); Bacillus sp. (in: Bacteria) [Nakao 1994]
- Cu2+ (1 mM, pH 5.0, 95°C, 91% inhibition of hydrolysis of 4-nitrophenyl alpha-D-glucopyranoside); Sulfolobus acidocaldarius [Choi 2013]
- Cu2+ (46% inhibition at 1 mM); Thermochaetoides thermophila [Giannesi 2006]
- Cu2+ (Cu(CH3COO)2); Oryza sativa, Vigna radiata, Lentinula edodes, Mucor racemosus [Yamasaki 1980, Yamasaki 1979, Yamasaki 1978, Yamasaki 1977c]
- Cu2+ (almost complete inhibition at 5 mM); Alkalihalophilus pseudofirmus [Wang 2017b]
- Cu2+ (strong inhibition); Geobacillus stearothermophilus [Chen 2018]
- CuCl2 (1 mM, 65% loss of activity); Thermoplasma acidophilum [Seo 2011]
- curcumin (60% inhibition at 0.1 mM); Homo sapiens [Jhong 2015]
- cyanidin; Saccharomyces cerevisiae [Tadera 2006]
- cyanidin (6% inhibition at 0.5 mM); Rattus norvegicus [Tadera 2006]
- cyclohexylalanine derivative of monascus pigment (produced by Monascus sp. strain KCCM10093 after feeding of the unusual amino acid, low inhibition level); Sus scrofa [Kim 2007]
- D-galactose (slight inhibition); Entamoeba histolytica [Bravo-Torres 2004]
- D-glucono-1,5-lactone; Geobacillus sp., Geobacillus sp. HTA-462 [Shirai 2003, Shirai 2008]
- D-glucono-delta-lactone; [Bacillus] caldovelox, Bacillus licheniformis, Homo sapiens [Giblin 1987, Kelly 1986, Thirunavukkarasu 1984, Chadalavada 1997]
- D-glucono-delta-lactone (competitive); Dysdercus peruvianus [Silva 1995]
- D-glucono-delta-lactone (hydrolysis of p-nitrophenyl-alpha-D-glucopyranoside, competitive); Parageobacillus thermoglucosidasius [Suzuki 1976]
- D-gluconolactone; Apis mellifera, Aspergillus niger, Beta vulgaris, Geobacillus stearothermophilus, Oryza sativa, Rattus norvegicus, Saccharomyces cerevisiae, Zea mays subsp. mays [Hakamata 2005]
- D-glucose; Bacillus licheniformis, Amylomyces rouxii, Candida albicans [Thirunavukkarasu 1984, Flores-Carreon 1972, Frade-Perez 2010]
- D-glucose (alpha-glucosidase is inhibited to a far greater extent than maltase); Bacillus licheniformis [Kelly 1986]
- D-glucose (competitive to 4-methylumbelliferyl alpha-D-glucoside); Entamoeba histolytica [Bravo-Torres 2003]
- D-glucose (hydrolysis of p-nitrophenyl alpha-glucoside); Hordeum vulgare [Im 1995]
- D-glucose (hydrolysis of p-nitrophenyl-alpha-D-glucopyranoside, competitive); Parageobacillus thermoglucosidasius [Suzuki 1976]
- D-glucose (hydrolysis of synthetic substrates); Bos taurus [Bruni 1970]
- D-glucose (strong inhibition); Entamoeba histolytica [Bravo-Torres 2004]
- D-mannose; Candida albicans [Frade-Perez 2010]
- daidzein (mixed type); Saccharomyces cerevisiae [Tadera 2006]
- de-O-sulfonated kotalanol; Homo sapiens [Eskandari 2011]
- de-O-sulfonated kotalanol (isolated from Salacia reticulata); Homo sapiens [Jones 2011]
- de-O-sulfonated ponkoranol (no inhibition of N-terminal subunit N2); Homo sapiens [Eskandari 2011]
- de-O-sulfonated salacinol; Homo sapiens [Eskandari 2011]
- deoxynojirimycin; Apis mellifera, Aspergillus niger, Beta vulgaris, Geobacillus stearothermophilus, Oryza sativa, Rattus norvegicus, Saccharomyces cerevisiae, Zea mays subsp. mays [Hakamata 2005, Atta-ur-Rahman 2008]
- diethyl dicarbonate; Ferroplasma acidiphilum [Ferrer 2005]
- diethyldicarbonate (inhibition of enzyme activity and hemozoin formation); Rhodnius prolixus [Mury 2009]
- diethyldicarbonate (strong inhibition); Entamoeba histolytica [Bravo-Torres 2004]
- dithiothreitol; Apis mellifera [Debevec 1992]
- dithiothreitol (50 mM); Rhizobium sp. [Berthelot 1999]
- DMSO (weak inhibition at 5%); Alkalihalophilus pseudofirmus [Wang 2017b]
- docosanol (3% inhibition at 0.1 mM); Homo sapiens [Jhong 2015]
- DTNB (66% inhibition of isozyme MG4, 41% inhibition of isozyme MG6); Camelus dromedarius [Mohamed 2007]
- EDTA; Escherichia coli, Oryza sativa, Vigna radiata, Lentinula edodes, Malbranchea cinnamomea, Pyrococcus furiosus [Olusanya 1986, Yamasaki 1980, Yamasaki 1979, Yamasaki 1978, Gupta 1993, Chang 2001]
- EDTA (1 mM, 7% loss of activity); Thermoplasma acidophilum [Seo 2011]
- EDTA (1 mM, pH 5.0, 95°C, 11% inhibition of hydrolysis of 4-nitrophenyl alpha-D-glucopyranoside); Sulfolobus acidocaldarius [Choi 2013]
- EDTA (22% inhibition at 10 mM); Geobacillus thermodenitrificans [Ezeji 2006]
- EDTA (4 mmol/l, 63.27% relative enzyme activity in midgut, 70% relative enzyme activity in salivary glands); Chilo suppressalis [Zibaee 2009]
- EDTA (complete inhibition at 2 mM); Thermotoga maritima [Raasch 2000]
- EDTA (moderate inhibition at 5 mM); Alkalihalophilus pseudofirmus [Wang 2017b]
- EDTA (no inhibition); Mucor racemosus [Yamasaki 1977c]
- emiglitate (a selective alpha-glucoside hydrolase inhibitor); Mus musculus [Mosen 2006]
- ent-15alpha-hydroxymethyl-16beta-hydroxybeyeran-19-oic acid; Saccharomyces cerevisiae [Wu 2009a]
- ent-16-aminobeyeran-19-oic acid; Saccharomyces cerevisiae [Wu 2009a]
- ent-16-hydroximinobeyeran-19-oic acid; Saccharomyces cerevisiae [Wu 2009a]
- ent-16-oxobeyeran-19-oic acid; Saccharomyces cerevisiae [Wu 2009a]
- ent-16beta-hydroxybeyeran-19-oic acid; Saccharomyces cerevisiae [Wu 2009a]
- epicatechin; Saccharomyces cerevisiae [Tadera 2006]
- epicatechin (5% inhibition at 0.5 mM); Rattus norvegicus [Tadera 2006]
- epigallocatechin; Saccharomyces cerevisiae [Tadera 2006]
- epigallocatechin (7% inhibition at 0.5 mM); Rattus norvegicus [Tadera 2006]
- epigallocatechin gallate (32% inhibition at 0.5 mM); Rattus norvegicus [Tadera 2006]
- epigallocatechin gallate (mixed type, nearly noncompetitive inhibition); Saccharomyces cerevisiae [Tadera 2006]

References:
[Pereira 1989] Pereira, B.; Sivakami, S. Neutral maltase/glucoamylase from rabbit renal cortex (1989), Biochem. J., 261, 43-47.
[Giblin 1987] Giblin, M.; Kelly, C.T.; Fogarty, W.M. Thermostable alpha-glucosidase produced by Bacillus caldovelox DSM411 (1987), Can. J. Microbiol., 33, 614-618.
[Cannel 1987] Cannel, R.J.P.; Walker, J.M. alpha-Glucosidase inhibitory activities from freshwater green algae (1987), Biochem. Soc. Trans., 15, 521.
[Olusanya 1986] Olusanya, O.; Olutiola, P.O. Characterization of maltase from enteropathogenic Escherichia coli (1986), FEMS Microbiol. Lett., 36, 239-244.
[Kelly 1986] Kelly, C.T.; Giblin, M.; Fogarty, W.M. Resolution, purification, characterization of two extracellular glucohydrolases, alpha-glucosidase and maltase, of Bacillus licheniformis (1986), Can. J. Microbiol., 32, 342-347.
[Yamasaki 1985a] Yamasaki, Y.; Konno, H. Three forms of alpha-glucosidase from suspension-cultured rice cells (1985), Agric. Biol. Chem., 49, 3383-3390.
[Thirunavukkarasu 1984] Thirunavukkarasu, M.; Priest, F.G. Purification and characterization of an extracellular and a cellular alpha-glucosidase from Bacillus licheniformis (1984), J. Gen. Microbiol., 130, 3135-3141.
[Suzuki 1984] Suzuki, Y.; Uchida, K. Three forms of alpha-glucosidase from welsh onion (Allium fistulosum L.) (1984), Agric. Biol. Chem., 48, 1343-1345.
[Li 1983] Li, K.B.; Chan, K.Y. Production and properties of alpha-glucosidase from Lactobacillus acidophilus (1983), Appl. Environ. Microbiol., 46, 1380-1387.
[Yamasaki 1980] Yamasaki, Y.; Suzuki, Y. Two forms of alpha-glucosidase from rice seeds at the milky stage (1980), Agric. Biol. Chem., 44, 707-715.
[Yamasaki 1979] Yamasaki, Y.; Suzuki, Y. Purification and properties of three forms of alpha-glucosidase from germinated green gram (Phaseolus vidissimus Ten.) (1979), Agric. Biol. Chem., 43, 481-489.
[Peruffo 1978] Peruffo, A.D.B.; Renosto, F.; Pallavicini, C. alpha-Glucosidase from grape berries: partial purification and characterization (1978), Planta, 142, 195-201.
[Yamasaki 1978] Yamasaki, Y.; Suzuki, Y. Purification and properties of alpha-glucosidase and glucoamylase from Lentinus edodes (Berk.) Sing. (1978), Agric. Biol. Chem., 42, 971-980.
[Legler 1977] Legler, G. Glucosidases (1977), Methods Enzymol., 46, 368-381.
[Yamasaki 1977c] Yamasaki, Y.; Suzuki, Y.; Ozawa, J. Certain properties of alpha-glucosidase from Mucor racemosus (1977), Agric. Biol. Chem., 41, 1559-1565.
[Yamasaki 1977d] Yamasaki, Y.; Suzuki, Y.; Ozawa, J. Purification and properties of alpha-glucosidase from Penicillium oxalicum (1977), Agric. Biol. Chem., 41, 1451-1458.
[Yamasaki 1973b] Yamasaki, Y.; Miyake, T.; Suzuki, Y. Properties of crystalline alpha-glucosidase from Mucor javanicus (1973), Agric. Biol. Chem., 37, 251-259.
[Suzuki 1976] Suzuki, Y.; Yuki, T.; Kishigami, T.; Abe, S. Purification and properties of extracellular alpha-glucosidase of a thermophile, Bacillus thermoglucosidius KP 1006 (1976), Biochim. Biophys. Acta, 445, 386-397.
[Yamasaki 1976b] Yamasaki, Y.; Suzuki, Y.; Ozawa, J. Purification and properties of alpha-glucosidase from Penicillium purpurogenum (1976), Agric. Biol. Chem., 40, 669-676.
[Yamasaki 1974] Yamasaki, Y.; Suzuki, Y. Purification and properties of alpha-glucosidase from Bacillus cereus (1974), Agric. Biol. Chem., 38, 443-454.
[Flores-Carreon 1972] Flores-Carreon, A.; Ruiz-Herrera, J. Purification and characterization of alpha-glucosidase from Mucor rouxii (1972), Biochim. Biophys. Acta, 258, 496-505.
[Giudicelli 1980] Giudicelli, J.; Emiliozzi, R.; Vannier, C.; de Burlet, G.; Sudaka, P. Purification by affinity chromatography and characterization of a neutral alpha-glucosidase from horse kidney (1980), Biochim. Biophys. Acta, 612, 85-96.
[Bruni 1970] Bruni, C.B.; Sica, V.; Auricchio, F.; Covelli, I. Further kinetic and structural characterization of the lysosomal alpha-D-glucoside glucohydrolase from cattle liver (1970), Biochim. Biophys. Acta, 212, 470-477.
[Chadalavada 1997] Chadalavada, D.M.; Sivakami, S. Purification and biochemical characterisation of human placental acid alpha-glucosidase (1997), Biochem. Mol. Biol. Int., 42, 1051-1061.
[Hermans 1991] Hermans, M.M.P.; Kroos, M.A.; van Beeumen, J.; Oostra, B.A.; Reuser, A.J.J. Human lysosomal alpha-glucosidase. Characterization of the catalytic site (1991), J. Biol. Chem., 266, 13507-13512.
[Piller 1996] Piller, K.; Daniel, R.M.; Petach, H.H. Properties and stabilization of an extracellular alpha-glucosidase from the extremely thermophilic archaebacteria Thermococcus strain AN1: enzyme activity at 130¦C (1996), Biochim. Biophys. Acta, 1292, 197-205.
[Berthelot 1999] Berthelot, K.; Delmotte, F.M. Purification and characterization of an alpha-glucosidase from Rhizobium sp. (Robinia pseudoacacia L.) strain USDA 4280 (1999), Appl. Environ. Microbiol., 65, 2907-2911.
[Im 1995] Im, H.; Henson, C.A. Characterization of high pI alpha-glucosidase from germinated barley seeds: substrate specificity subsite affinities and active-site residues (1995), Carbohydr. Res., 277, 145-159.
[Frandsen 2000] Frandsen, T.P.; Lok, F.; Mirgorodskaya, E.; Roepstorff, P.; Svensson, B. Purification, enzymatic characterization, and nucleotide sequence of a high-isoelectric-point alpha-glucosidase from barley malt (2000), Plant Physiol., 123, 275-286.
[Silva 1995] Silva, C.P.; Terra, W.R. An alpha-glucosidase from perimicrovillar membranes of Dysdercus peruvianus (hemiptera: pyrrhocoridae) midgut cells. Purification and properties (1995), Insect Biochem. Mol. Biol., 25, 487-494.
[Nakao 1994] Nakao, M.; Nakayama, T.; Harada, M.; Kakudo, A.; Ikemoto, H.; Kobayashi, S.; Shibano, Y. Purification and characterization of a Bacillus sp. SAM1606 thermostable alpha-glucosidase with transglucosylation activity (1994), Appl. Microbiol. Biotechnol., 41, 337-343.
[Saha 1991] Saha, B.C.; Zeikus, J.G. Characterization of thermostable alpha-glucosidase from Clostridium thermosulfuricum 39E (1991), Appl. Microbiol. Biotechnol., 35, 568-571.
[Gupta 1993] Gupta, A.K.; Gautam, S.P. Purification and properties of an extracellular alpha-glucosidase from the thermophilic fungus Malbranchea sulfurea (1993), J. Gen. Microbiol., 139, 963-967.
[Debevec 1992] Debevec, M.; Bounias, M.; Popeskovic, D. Changes in the properties of honeybee haemolymph alpha-glucosidases following dithiothreitol dissociation of native complexes (1992), Int. J. Biochem., 24, 1087-1091.
[Shirai 2003] Shirai, T.; Hung, V.S.; Akita, M.; Hatada, Y.; Ito, S.; Horikoshi, K. Crystallization and preliminary X-ray study of alpha-glucosidase from Geobacillus sp strain HTA-462, one of the deepest sea bacteria (2003), Acta Crystallogr. Sect. D, 59, 1278-1279.
[Bravo-Torres 2003] Bravo-Torres, J.C.; Calvo-Mendez, C.; Flores-Carreon, A.; Lopez-Romero, E. Purification and biochemical characterization of a soluble alpha-glucosidase from the parasite Entamoeba histolytica (2003), Antonie van Leeuwenhoek, 84, 169-178.
[Raasch 2000] Raasch, C.; Streit, W.; Schanzer, J.; Bibel, M.; Gosslar, U.; Liebl, W. Thermotoga maritima AglA, an extremely thermostable NAD+-, Mn2+-, and thiol-dependent alpha-glucosidase (2000), Extremophiles, 4, 189-200.
[Bravo-Torres 2004] Bravo-Torres, J.C.; Villagomez-Castro, J.C.; Calvo-Mendez, C.; Flores-Carreon, A.; Lopez-Romero, E. Purification and biochemical characterisation of a membrane-bound alpha-glucosidase from the parasite Entamoeba histolytica (2004), Int. J. Parasitol., 34, 455-462.
[Chang 2001] Chang, S.T.; Parker, K.N.; Bauer, M.W.; Kelly, R.M. alpha-Glucosidase from Pyrococcus furiosus (2001), Methods Enzymol., 330, 260-269.
[Rowe 2004] Rowe, G.E.; Margaritis, A. Enzyme kinetic properties of alpha-1,4-glucosidase in Bacillus thuringiensis (2004), Biochem. Eng. J., 17, 121-128.
[Hakamata 2005] Hakamata, W.; Muroi, M.; Kadokura, K.; Nishio, T.; Oku, T.; Kimura, A.; Chiba, S.; Takatsuki, A. Aglycon specificity profiling of alpha-glucosidases using synthetic probes (2005), Bioorg. Med. Chem. Lett., 15, 1489-1492.
[Ezeji 2006] Ezeji, T.C.; Bahl, H. Purification, characterization, and synergistic action of phytate-resistant alpha-amylase and alpha-glucosidase from Geobacillus thermodenitrificans HRO10 (2006), J. Biotechnol., 125, 27-38.
[Xu 2007] Xu, H.W.; Dai, G.F.; Liu, G.Z.; Wang, J.F.; Liu, H.M. Synthesis of andrographolide derivatives: a new family of alpha-glucosidase inhibitors (2007), Bioorg. Med. Chem., 15, 4247-4255.
[Hari Babu 2008] Hari Babu, T.; Rama Subba Rao, V.; Tiwari, A.K.; Suresh Babu, K.; Srinivas, P.V.; Ali, A.Z.; Madhusudana Rao, J. Synthesis and biological evaluation of novel 8-aminomethylated oroxylin A analogues as alpha-glucosidase inhibitors (2008), Bioorg. Med. Chem. Lett., 18, 1659-1662.
[Mohamed 2007] Mohamed, S.A.; Fahmy, A.S.; Salah, H.A. Disaccharidase activities in camel small intestine: Biochemical investigations of maltase-glucoamylase activity (2007), Comp. Biochem. Physiol. B, 146B, 124-130.
[Kim 2007] Kim, J.H.; Kim, H.J.; Park, H.W.; Youn, S.H.; Choi, D.Y.; Shin, C.S. Development of inhibitors against lipase and alpha-glucosidase from derivatives of monascus pigment (2007), FEMS Microbiol. Lett., 276, 93-98.
[Zhang 2006] Zhang, H.; Kallwass, H.; Young, S.P.; Carr, C.; Dai, J.; Kishnani, P.S.; Millington, D.S.; Keutzer, J.; Chen, Y.T.; Bali, D. Comparison of maltose and acarbose as inhibitors of maltase-glucoamylase activity in assaying acid alpha-glucosidase activity in dried blood spots for the diagnosis of infantile Pompe disease (2006), Genet. Med., 8, 302-306.
[Mosen 2006] Mosen, H.; Salehi, A.; Henningsson, R.; Lundquist, I. Nitric oxide inhibits, and carbon monoxide activates, islet acid alpha-glucoside hydrolase activities in parallel with glucose-stimulated insulin secretion (2006), J. Endocrinol., 190, 681-693.
[Sim 2008] Sim, L.; Quezada-Calvillo, R.; Sterchi, E.E.; Nichols, B.L.; Rose, D.R. Human intestinal maltase-glucoamylase: crystal structure of the N-terminal catalytic subunit and basis of inhibition and substrate specificity (2008), J. Mol. Biol., 375, 782-792.
[Tadera 2006] Tadera, K.; Minami, Y.; Takamatsu, K.; Matsuoka, T. Inhibition of alpha-glucosidase and alpha-amylase by flavonoids (2006), J. Nutr. Sci. Vitaminol., 52, 149-153.
[Lam 2008] Lam, S.H.; Chen, J.M.; Kang, C.J.; Chen, C.H.; Lee, S.S. alpha-Glucosidase inhibitors from the seeds of Syagrus romanzoffiana (2008), Phytochemistry, 69, 1173-1178.
[Giannesi 2006] Giannesi, G.C.; Polizeli, M.de L.; Terenzi, H.F.; Jorge, J.A. A novel alpha-glucosidase from Chaetomium thermophilum var. coprophilum that converts maltose into trehalose: Purification and partial characterisation of the enzyme (2006), Process Biochem., 41, 1729-1735.
[Liu 2008] Liu, Y.; Ke, Z.; Cui, J.; Chen, W.H.; Ma, L.; Wang, B. Synthesis, inhibitory activities, and QSAR study of xanthone derivatives as alpha-glucosidase inhibitors (2008), Bioorg. Med. Chem., 16, 7185-7192.
[Park 2008] Park, H.; Hwang, K.Y.; Kim, Y.H.; Oh, K.H.; Lee, J.Y.; Kim, K. Discovery and biological evaluation of novel alpha-glucosidase inhibitors with in vivo antidiabetic effect (2008), Bioorg. Med. Chem. Lett., 18, 3711-3715.
[Ngoupayo 2008] Ngoupayo, J.; Tabopda, T.K.; Ali, M.S.; Tsamo, E. alpha-Glucosidase inhibitors from Garcinia brevipedicellata (Clusiaceae) (2008), Chem. Pharm. Bull., 56, 1466-1469.
[Alarico 2008] Alarico, S.; da Costa, M.S.; Empadinhas, N. Molecular and physiological role of the trehalose-hydrolyzing alpha-glucosidase from Thermus thermophilus HB27 (2008), J. Bacteriol., 190, 2298-2305.
[Ma 2008] Ma, C.M.; Hattori, M.; Daneshtalab, M.; Wang, L. Chlorogenic acid derivatives with alkyl chains of different lengths and orientations: potent alpha-glucosidase inhibitors (2008), J. Med. Chem., 51, 6188-6194.
[Atta-ur-Rahman 2008] Atta-ur-Rahman, F.A.; Zareen, S.; Choudhary, M.I.; Akhtar, M.N.; Khan, S.N. alpha-Glucosidase inhibitory activity of triterpenoids from Cichorium intybus (2008), J. Nat. Prod., 71, 910-913.
[Lee 2008] Lee, S.S.; Lin, H.C.; Chen, C.K. Acylated flavonol monorhamnosides, alpha-glucosidase inhibitors, from Machilus philippinensis (2008), Phytochemistry, 69, 2347-2353.
[Kim 2008] Kim, K.Y.; Nam, K.A.; Kurihara, H.; Kim, S.M. Potent alpha-glucosidase inhibitors purified from the red alga Grateloupia elliptica (2008), Phytochemistry, 69, 2820-2825.
[Hou 2008] Hou, W.; Li, Y.; Zhang, Q.; Wei, X.; Peng, A.; Chen, L.; Wei, Y. Triterpene acids isolated from Lagerstroemia speciosa leaves as alpha-glucosidase inhibitors (2008), Phytother. Res., 23, 614-618.
[Shirai 2008] Shirai, T.; Hung, V.S.; Morinaka, K.; Kobayashi, T.; Ito, S. Crystal structure of GH13 alpha-glucosidase GSJ from one of the deepest sea bacteria (2008), Proteins, 73, 126-133.
[Frade-Perez 2010] Frade-Perez, M.D.; Hernandez-Cervantes, A.; Flores-Carreon, A.; Mora-Montes, H.M. Biochemical characterization of Candida albicans alpha-glucosidase I heterologously expressed in Escherichia coli (2010), Antonie van Leeuwenhoek, 98, 291-298.
[Zibaee 2009] Zibaee, A.; Bandani, A.R.; Ramzi, S. Enzymatic properties of alpha- and beta-glucosidases extracted from midgut and salivary glands of rice striped stem borer, Chilo suppressalis Walker (Lepidoptera: Pyralidae) (2009), C. R. Biol., 332, 633-641.
[da Silva 2009] da Silva, T.M.; Michelin, M.; Damasio, A.R.; Maller, A.; Almeida, F.B.; Ruller, R.; Ward, R.J.; Rosa, J.C.; Jorge, J.A.; Terenzi, H.F.; Polizeli, M.d.e..L. Purification and biochemical characterization of a novel alpha-glucosidase from Aspergillus niveus (2009), Antonie van Leeuwenhoek, 96, 569-578.
[Erban 2009] Erban, T.; Erbanova, M.; Nesvorna, M.; Hubert, J. The importance of starch and sucrose digestion in nutritive biology of synanthropic acaridid mites: alpha-amylases and alpha-glucosidases are suitable targets for inhibitor-based strategies of mite control (2009), Arch. Insect Biochem. Physiol., 71, 139-158.
[Wu 2009a] Wu, Y.; Yang, J.H.; Dai, G.F.; Liu, C.J.; Tian, G.Q.; Ma, W.Y.; Tao, J.C. Stereoselective synthesis of bioactive isosteviol derivatives as alpha-glucosidase inhibitors (2009), Bioorg. Med. Chem., 17, 1464-1473.
[Hakamata 2009] Hakamata, W.; Kurihara, M.; Okuda, H.; Nishio, T.; Oku, T. Design and screening strategies for alpha-glucosidase inhibitors based on enzymological information (2009), Curr. Top. Med. Chem., 9, 3-12.
[Li 2009] Li, Y.Q.; Zhou, F.C.; Gao, F.; Bian, J.S.; Shan, F. Comparative evaluation of quercetin, isoquercetin and rutin as inhibitors of alpha-glucosidase (2009), J. Agric. Food Chem., 57, 11463-11468.
[Ryu 2010] Ryu, H.W.; Lee, B.W.; Curtis-Long, M.J.; Jung, S.; Ryu, Y.B.; Lee, W.S.; Park, K.H. Polyphenols from Broussonetia papyrifera displaying potent alpha-glucosidase inhibition (2010), J. Agric. Food Chem., 58, 202-208.
[Adisakwattana 2009] Adisakwattana, S.; Chantarasinlapin, P.; Thammarat, H.; Yibchok-Anun, S. A series of cinnamic acid derivatives and their inhibitory activity on intestinal alpha-glucosidase (2009), J. Enzyme Inhib. Med. Chem., 24, 1194-1200.
[Sikora 2010] Sikora, J.; Urinovská, J.; Majer, F.; Poupetová, H.; Hlavatá, J.; Kostrouchová, M.; Ledvinová, J.; Hrebícek, M. Bioinformatic and biochemical studies point to AAGR-1 as the ortholog of human acid alpha-glucosidase in Caenorhabditis elegans (2010), Mol. Cell. Biochem., 341, 51-63.
[Mury 2009] Mury, F.B.; da Silva, J.R.; Ferreira, L.S.; dos Santos Ferreira, B.; de Souza-Filho, G.A.; de Souza-Neto, J.A.; Ribolla, P.E.; Silva, C.P.; do Nascimento, V.V.; Machado, O.L.; Berbert-Molina, M.A.; Dansa-Petretski, M. Alpha-glucosidase promotes hemozoin formation in a blood-sucking bug: an evolutionary history (2009), PLoS ONE, 4, e6966.
[Jones 2011] Jones, K.; Sim, L.; Mohan, S.; Kumarasamy, J.; Liu, H.; Avery, S.; Naim, H.Y.; Quezada-Calvillo, R.; Nichols, B.L.; Pinto, B.M.; Rose, D.R. Mapping the intestinal alpha-glucogenic enzyme specificities of starch digesting maltase-glucoamylase and sucrase-isomaltase (2011), Bioorg. Med. Chem., 19, 3929-3934.
[Kato 2011] Kato, M.; Kitajima, T.; Iefuji, H. Isolation and characterization of glucoamylase from a wastewater treatment yeast Hansenula fabianii J640, and construction of expression vector (2011), Appl. Microbiol. Biotechnol., 90, 981-987.
[Eskandari 2011] Eskandari, R.; Jones, K.; Rose, D.R.; Pinto, B.M. Selectivity of 3-O-methylponkoranol for inhibition of N- and C-terminal maltase glucoamylase and sucrase isomaltase, potential therapeutics for digestive disorders or their sequelae (2011), Bioorg. Med. Chem. Lett., 21, 6491-6494.
[Ferreira 2010] Ferreira, S.B.; Sodero, A.C.; Cardoso, M.F.; Lima, E.S.; Kaiser, C.R.; Silva, F.P.; Ferreira, V.F. Synthesis, biological activity, and molecular modeling studies of 1H-1,2,3-triazole derivatives of carbohydrates as alpha-glucosidases inhibitors (2010), J. Med. Chem., 53, 2364-2375.
[Carvalho 2010] Carvalho, A.F.; Boscolo, M.; da Silva, R.; Ferreira, H.; Gomes, E. Purification and characterization of the alpha-glucosidase produced by thermophilic fungus Thermoascus aurantiacus CBMAI 756 (2010), J. Microbiol., 48, 452-459.
[Stanley 2011] Stanley, D.; Rejzek, M.; Naested, H.; Smedley, M.; Otero, S.; Fahy, B.; Thorpe, F.; Nash, R.J.; Harwood, W.; Svensson, B.; Denyer, K.; Field, R.A.; Smith, A.M. The role of alpha-glucosidase in germinating barley grains (2011), Plant Physiol., 155, 932-943.
[Choi 2013] Choi, K.H.; Hwang, S.; Cha, J. Identification and characterization of MalA in the maltose/maltodextrin operon of Sulfolobus acidocaldarius DSM639 (2013), J. Bacteriol., 195, 1789-1799.
[Ferrer 2005] Ferrer, M.; Golyshina, O.V.; Plou, F.J.; Timmis, K.N.; Golyshin, P.N. A novel alpha-glucosidase from the acidophilic archaeon Ferroplasma acidiphilum strain Y with high transglycosylation activity and an unusual catalytic nucleophile (2005), Biochem. J., 391, 269-276.
[Seo 2011] Seo, S.; Choi, K.; Hwang, S.; Kim, J.; Park, C.; Rho, J.; Cha, J. Characterization of the catalytic and kinetic properties of a thermostable Thermoplasma acidophilum alpha-glucosidase and its transglucosylation reaction with arbutin (2011), J. Mol. Catal. B, 72, 305-312 .
[Yang 2016] Yang, H.; Chan, A.L.; LaVallo, V.; Cheng, Q. Quantitation of alpha-glucosidase activity using fluorinated carbohydrate array and MALDI-TOF-MS (2016), ACS Appl. Mater. Interfaces, 8, 2872-2878 .
[Jhong 2015] Jhong, C.; Riyaphan, J.; Lin, S.; Chia, Y.; Weng, C. Screening alpha-glucosidase and alpha-amylase inhibitors from natural compounds by molecular docking in silico (2015), Biofactors, 41, 242-251 .
[Wang 2017b] Wang, S.; Wang, Q.; Zhou, Y.; Lu, Z.; Zhang, G.; Ma, Y. A new GH13 alpha-glucosidase from alkaliphilic Bacillus pseudofirmus 703 with both exo-alpha-1, 4-glucosidase and oligo-1, 6-glucosidase activities toward amylopectin (2017), Int. J. Biol. Macromol., 101, 973-982 .
[Kim 2017] Kim, N.R.; Jeong, D.W.; Ko, D.S.; Shim, J.H. Characterization of novel thermophilic alpha-glucosidase from Bifidobacterium longum (2017), Int. J. Biol. Macromol., 99, 594-599 .
[Sun 2018] Sun, H.; Song, W.; Zhang, L.; Yang, X.; Zhu, Z.; Ma, R.; Wang, D. Structural characterization and inhibition on alpha-glucosidase of a novel oligosaccharide from barley malt (2018), J. Cereal Sci., 82, 82-93 .
[Chen 2018] Chen, P.; Xu, R.; Wang, J.; Wu, Z.; Yan, L.; Zhao, W.; Liu, Y.; Ma, W.; Shi, X.; Li, H. Starch biotransformation into isomaltooligosaccharides using thermostable alpha-glucosidase from Geobacillus stearothermophilus (2018), PeerJ, 6, e5086 .
[Luo 2016] Luo, T.; Lee, J.; Lue, Z.R.; Mu, H.; Yue, L.M.; Park, Y.D.; Ye, Z.M. Effect of cadmium ion on alpha-glucosidase An inhibition kinetics and molecular dynamics simulation integration study (2016), Protein J., 35, 218-224 .